Pathway: L-histidine biosynthesis
Organism: Roseiflexus sp. (strain RS-1)

Class: Amino-acid biosynthesis

Sub-pathway: L-histidine from 5-phospho-alpha-D-ribose 1-diphosphate
Step 4 of 9: 1-(5-phosphoribosyl)-5-[(5-phosphoribosylamino)methylideneamino] imidazole-4-carboxamide isomerase, gene hisA (RoseRS_3192), UniProt A5UY50, EC 5.3.1.16
  1-(5-phospho-beta-D-ribosyl)-5-[(5-phospho-beta-D-ribosylamino)methylideneamino]imidazole-4-carboxamide = 5-[(5-phospho-1-deoxy-D-ribulos-1-ylimino)methylamino]-1-(5-phospho-beta-D-ribosyl)imidazole-4-carboxamide [RHEA:15469]
  Location: Cytoplasm
  Evidence for the pathway: by sequence model
Step 5 of 9: Imidazole glycerol phosphate synthase subunit HisF, gene hisF (RoseRS_3194), UniProt A5UY52, EC 4.3.2.10
  5-[(5-phospho-1-deoxy-D-ribulos-1-ylimino)methylamino]-1-(5-phospho-beta-D-ribosyl)imidazole-4-carboxamide + L-glutamine = D-erythro-1-(imidazol-4-yl)glycerol 3-phosphate + 5-amino-1-(5-phospho-beta-D-ribosyl)imidazole-4-carboxamide + L-glutamate + H(+) [RHEA:24793]
  Location: Cytoplasm
  Evidence for the pathway: by sequence model
Step 6 of 9: Imidazoleglycerol-phosphate dehydratase, gene hisB (RoseRS_1120), UniProt A5USC4, EC 4.2.1.19
  D-erythro-1-(imidazol-4-yl)glycerol 3-phosphate = 3-(imidazol-4-yl)-2-oxopropyl phosphate + H2O [RHEA:11040]
  Location: Cytoplasm
  Evidence for the pathway: by sequence model
Step 7 of 9: Histidinol-phosphate aminotransferase, gene hisC (RoseRS_3872), UniProt A5V022, EC 2.6.1.9
  L-histidinol phosphate + 2-oxoglutarate = 3-(imidazol-4-yl)-2-oxopropyl phosphate + L-glutamate [RHEA:23744]
  Cofactors: pyridoxal 5'-phosphate
  Evidence for the pathway: by sequence model
